TET2
Type: protein
Organism: Homo sapiens
Identifier: Q6N021
Protein name: Methylcytosine dioxygenase TET2

Curated causal relations that act on it:
- 2-oxoglutarate(2-) (small molecule) up-regulates the activity of TET2 by binding.
  Evidence (PMID 25699704; Homo sapiens): A second group of AML patients (15%–33% of all cases) harbor mutations in either the isocitrate dehydrogenase (IDH) 1 or 2 gene (Shih et al., 2012). These enzymes produce α-ketoglutarate (α-KG), which is required for TET activity.
- AMPK (complex: PRKAB2, PRKAG1, PRKAA2, PRKAA1, PRKAG3, PRKAG2, PRKAB1) up-regulates the activity of TET2 by phosphorylation.
  Evidence (PMID 31900833; Homo sapiens, U-937 cell): Inactivation of AMPK suppressed the expression of ten-eleven translocation methylcytosine dioxygenase 2 (TET2) in tumor cells. Compound C-induced AMPK suppression causes downregulation TET2 and FOXP3 expression, leading to death of parental and HQ-selected U937 cells. These results confirm the connection of AMPK with the TET2–FOXP3 axis in modulating the survival of AML cells and suggest that suppression of the AMPK–TET2–FOXP3 axis suppresses the progression of AML and HQ-induced malignant transformation of AML cells.
- AMPK (complex: PRKAB2, PRKAG1, PRKAA2, PRKAA1, PRKAG3, PRKAG2, PRKAB1) stabilizes TET2 by phosphorylation at Ser99 (GGIKRTVsEPSLSGLL).
  Evidence (PMID 30022161; Homo sapiens, peripheral blood mononuclear cell): We identify the tumour suppressor TET2 as a substrate of the AMP-activated kinase (AMPK), which phosphorylates TET2 at serine 99, thereby stabilizing the tumour suppressor. Increased glucose levels impede AMPK-mediated phosphorylation at serine 99, which results in the destabilization of TET2 followed by dysregulation of both 5-hydroxymethylcytosine (5hmC) and the tumour suppressive function of TET2 in vitro and in vivo
- JAK2 (Tyrosine-protein kinase JAK2) up-regulates the activity of TET2 by phosphorylation at Tyr1964 (HETSEPTyLRFIKSL), Tyr1939 (CEKYGPDyVPQKSHG).
  Evidence (PMID 30944118; in vitro): Specifically, cytokine receptor-associated JAK2 phosphorylates TET2 at tyrosines 1939 and 1964. Phosphorylated TET2 interacts with the erythroid transcription factor KLF1, and this interaction with TET2 is increased upon exposure to erythropoietin.
- MAP2K1 (Dual specificity mitogen-activated protein kinase kinase 1) stabilizes TET2 by phosphorylation at Ser1107 (VLNNFIEsPSKLLDT).
  Evidence (PMID 38461173; Homo sapiens, HCC-827 cell): TET2 was stabilized by MEK1 phosphorylation at Ser 1107, while MEK1 inactivation promoted its proteasome degradation by enhancing the recruitment of CUL7FBXW11.
- PRKAA1 (5'-AMP-activated protein kinase catalytic subunit alpha-1) stabilizes TET2 by phosphorylation at Ser99 (GGIKRTVsEPSLSGLL).
  Evidence (PMID 30022161; Homo sapiens, peripheral blood mononuclear cell): We identify the tumour suppressor TET2 as a substrate of the AMP-activated kinase (AMPK), which phosphorylates TET2 at serine 99, thereby stabilizing the tumour suppressor. Increased glucose levels impede AMPK-mediated phosphorylation at serine 99, which results in the destabilization of TET2 followed by dysregulation of both 5-hydroxymethylcytosine (5hmC) and the tumour suppressive function of TET2 in vitro and in vivo
- ASXL2 (Putative Polycomb group protein ASXL2) increases the expression of TET2 by transcriptional regulation (indirect).
  Evidence (PMID 28516957; Homo sapiens): Interestingly, this identified a number of genes known to promote leukemogenesis (either alone or in the context of AML1-ETO leukemia) as differentially expressed by ASXL2 loss. These include downregulation of TET2 as well as NOTCH2 with ASXL2 loss in human AML1-ETO-expressing cells, downregulation of which have been previously shown to functionally promote myeloid leukemogenesis when altered in expression
- (R)-2-hydroxyglutarate(2-) (small molecule) down-regulates the activity of TET2 by chemical inhibition.
  Evidence (PMID 29090344; Homo sapiens, acute myeloid leukemia cell line): Various studies have tried to investigate how the accumulation of R2-HG promotes leukemogenesis in cooperation with other frequently observed mutations in AML. An important role appears to be the ability of R2-HG to competitively inhibit multiple αKG-dependent dioxygenases. While TET2 normally catalyzes the conversion of 5-methylcytosine (5mC) into 5-hydroxymethylcytosine (5hmC), inhibition of TET2 by R2-HG has been found to result in a hypermethylated gene signature in HSPCs, which overlaps with the signatures of both IDH and TET2-mutated leukemic cells.
- FGFR3 (Fibroblast growth factor receptor 3) destabilizes TET2 by phosphorylation at Tyr1902 (TRISLVFyQHKSMNE).
  Evidence (PMID 33097695; Homo sapiens, HEp-2 cell): FGFR3∆7-9, but not wild-type FGFR3, directly interacts with TET2 and phosphorylates TET2 at Y1902 site, leading to the ubiquitination and proteasome-mediated degradation of TET2.
- miR-29a (microRNA) represses the expression of TET2 by post transcriptional regulation.
  Evidence (PMID 17994015; Rattus norvegicus): Here, we show that MeCP2 levels are repressed by miR132, a brain-enriched microRNA (miRNA). We propose that the interaction of miR132 with its miRNA recognition element (MRE) in the MeCP2 3′ UTR prevents MeCP2 levels from becoming deleteriously high during neuronal maturation.
- miR-29b (microRNA) represses the expression of TET2 by post transcriptional regulation.
  Evidence (PMID 18568019; Homo sapiens): In leukaemic cell lines PLZF overexpression downmodulated miR-146a and upregulated CXCR4 protein, whereas PLZF knockdown induced the opposite effects. Our data indicate that megakaryopoiesis is controlled by a cascade pathway, in which PLZF suppresses miR-146a transcription and thereby activates CXCR4 translation.
- miR-29c (microRNA) represses the expression of TET2 by post transcriptional regulation.
  Evidence (PMID 22983574; Homo sapiens): Transcriptional regulation of miR-10a/b by TWIST-1 in myelodysplastic syndromes